Caption: Figure 2. The 6SBE-luc reporter construct. The pGL3-promoter vector was cut by two restriction enzymes, KpnI and SmaI. Six copies of the Smad-binding element (SBE) with KpnI and SmaI compatible (“sticky”) ends were then inserted in this site, in front of the SV40 minimal promoter and luciferase reporter gene. (Construct reported in Dai JL, Turnacioglu K, Schutte M, et al. Dpc4 transcriptional activation and dysfunction in cancer cells. Cancer Res 1998; 58:4592–4597.)
Paper: High-Throughput Drug Screening of the DPC4 Tumor-Suppressor Pathway in Human Pancreatic Cancer Cells. Taylor A. Sohn, et al. Ann Surg. 2001 May;233(5):696-703. PMC1421310, F2
Pathway figure: High-Throughput Drug Screening of the DPC4 Tumor-Suppressor Pathway in Human Pancreatic Cancer Cells
